One subsystem of iCHOv1, a genome-scale metabolic model of Cricetulus griseus: 27 reactions and 8 genes.

- H2O + Heparan sulfate proteoglycan → Protein-linked serine residue (glycosaminoglycan attachment site) + Heparan sulfate, free chain in the lysosome. Heparan sulfate proteoglycan protease, lysosome (endosome), no gene assigned.
- H2O + Heparan sulfate, free chain ⇌ H+ + Heparan sulfate, degradation product 1 + Sulfate in the lysosome. N-acetylglucosamine-6-sulfatase, lysosomal, encoded by Gns.
- H2O + Heparan sulfate, degradation product 1 → H+ + Heparan sulfate, degradation product 2 + Sulfate in the lysosome. Heparan-N-sulfatase, lysosomal, encoded by Sgsh.
- Acetyl-CoA [cytosol] + Heparan sulfate, degradation product 2 [lysosome] → CoA [cytosol] + H+ [lysosome] + Heparan sulfate, degradation product 3 [lysosome]. Heparan-glucosaminide N-acetyltransferase, lysosomal, encoded by Hgsnat.
- H2O + Heparan sulfate, degradation product 3 → N-Acetyl-D-glucosamine + Heparan sulfate, degradation product 4 in the lysosome. Alpha-N-acetylglucosaminidase, lysosomal, encoded by Naglu.
- H2O + Heparan sulfate, degradation product 4 → Heparan sulfate, degradation product 5 + L-Iduronate in the lysosome. Alpha-L-iduronidase, lysosomal, encoded by Idua.
- H2O + Heparan sulfate, degradation product 5 ⇌ H+ + Heparan sulfate, degradation product 6 + Sulfate in the lysosome. N-acetylglucosamine-6-sulfatase, lysosomal, encoded by Gns.
- H2O + Heparan sulfate, degradation product 6 → H+ + Heparan sulfate, degradation product 7 + Sulfate in the lysosome. Heparan-N-sulfatase, lysosomal, encoded by Sgsh.
- Acetyl-CoA [cytosol] + Heparan sulfate, degradation product 7 [lysosome] → CoA [cytosol] + H+ [lysosome] + Heparan sulfate, degradation product 8 [lysosome]. Heparan-glucosaminide N-acetyltransferase, lysosomal, encoded by Hgsnat.
- H2O + Heparan sulfate, degradation product 8 → N-Acetyl-D-glucosamine + Heparan sulfate, degradation product 9 in the lysosome. Alpha-N-acetylglucosaminidase, lysosomal, encoded by Naglu.
- H2O + Heparan sulfate, degradation product 9 → D-Glucuronate + Heparan sulfate, degradation product 10 in the lysosome. Beta-glucuronidase, lysosomal, encoded by Hpse or Gusb.
- H2O + Heparan sulfate, degradation product 10 ⇌ H+ + Heparan sulfate, degradation product 11 + Sulfate in the lysosome. N-acetylglucosamine-3-sulfatase, lysosomal, no gene assigned.
- H2O + Heparan sulfate, degradation product 11 ⇌ H+ + Heparan sulfate, degradation product 12 + Sulfate in the lysosome. N-acetylglucosamine-6-sulfatase, lysosomal, encoded by Gns.
- H2O + Heparan sulfate, degradation product 12 → H+ + Heparan sulfate, degradation product 13 + Sulfate in the lysosome. Heparan-N-sulfatase, lysosomal, encoded by Sgsh.
- Acetyl-CoA [cytosol] + Heparan sulfate, degradation product 13 [lysosome] → CoA [cytosol] + H+ [lysosome] + Heparan sulfate, degradation product 14 [lysosome]. Heparan-glucosaminide N-acetyltransferase, lysosomal, encoded by Hgsnat.
- H2O + Heparan sulfate, degradation product 14 → N-Acetyl-D-glucosamine + Heparan sulfate, degradation product 15 in the lysosome. Alpha-N-acetylglucosaminidase, lysosomal, encoded by Naglu.
- H2O + Heparan sulfate, degradation product 15 → H+ + Heparan sulfate, degradation product 16 + Sulfate in the lysosome. Iduronate-2-sulfatase, lysosomal, encoded by Ids.
- H2O + Heparan sulfate, degradation product 16 → Heparan sulfate, degradation product 17 + L-Iduronate in the lysosome. Alpha-L-iduronidase, lysosomal, encoded by Idua.
- H2O + Heparan sulfate, degradation product 17 ⇌ H+ + Heparan sulfate, degradation product 18 + Sulfate in the lysosome. N-acetylglucosamine-3-sulfatase, lysosomal, no gene assigned.
- H2O + Heparan sulfate, degradation product 18 → H+ + Heparan sulfate, degradation product 19 + Sulfate in the lysosome. Heparan-N-sulfatase, lysosomal, encoded by Sgsh.
- Acetyl-CoA [cytosol] + Heparan sulfate, degradation product 19 [lysosome] → CoA [cytosol] + H+ [lysosome] + Heparan sulfate, degradation product 20 [lysosome]. Heparan-glucosaminide N-acetyltransferase, lysosomal, encoded by Hgsnat.
- H2O + Heparan sulfate, degradation product 20 → N-Acetyl-D-glucosamine + Heparan sulfate, degradation product 21 in the lysosome. Alpha-N-acetylglucosaminidase, lysosomal, encoded by Naglu.
- H2O + Heparan sulfate, degradation product 21 → H+ + Heparan sulfate, degradation product 22 + Sulfate in the lysosome. Iduronate-2-sulfatase, lysosomal, encoded by Ids.
- H2O + Heparan sulfate, degradation product 22 → Heparan sulfate, degradation product 23 + L-Iduronate in the lysosome. Alpha-L-iduronidase, lysosomal, encoded by Idua.
- H2O + Heparan sulfate, degradation product 23 ⇌ H+ + Heparan sulfate, degradation product 24 + Sulfate in the lysosome. N-acetylglucosamine-3-sulfatase, lysosomal, no gene assigned.
- H2O + Heparan sulfate, degradation product 24 → N-Acetyl-D-glucosamine + Heparan sulfate, degradation product 25 in the lysosome. Alpha-N-acetylglucosaminidase, lysosomal, encoded by Naglu.
- 3 H2O + Heparan sulfate, degradation product 25 → 2 D-Galactose + D-Glucuronate + D-Xylose in the lysosome. Degradation of proteoglycan linkage region, lysosomal, no gene assigned.

Subsystem: HEPARAN SULFATE DEGRADATION